Organism: Vibrio vulnificus (strain YJ016)

Member: Galactokinase, gene galK (VV2637), UniProt Q7MI80, EC 2.7.1.6
  alpha-D-galactose + ATP = alpha-D-galactose 1-phosphate + ADP + H(+) [RHEA:13553]
  Location: Cytoplasm
  Function: Catalyzes the transfer of the gamma-phosphate of ATP to D-galactose to form alpha-D-galactose-1-phosphate (Gal-1-P).
  Evidence for the pathway: by sequence model

Pathway: galactose metabolism (carbohydrate metabolism) in Vibrio vulnificus (strain YJ016).
